Regulated entity: PRLHR
Type: protein
Organism: Homo sapiens
Identifier: P49683
Protein name: Prolactin-releasing peptide receptor

Curated causal relations that act on it:
- Prolactin-releasing peptide-20 (small molecule) up-regulates the activity of PRLHR by chemical activation.
  Evidence (PMID 31160049; Homo sapiens, HEK-293A cell; Ligand-GPCR dataset): Here we systematically quantified ligand-induced interactions between 148 GPCRs and all 11 unique G alpha subunit C-termini. For each receptor, we probed chimeric G alpha subunit activation via a transforming growth factor-alpha (TGF alpha) shedding response in HEK293 cells lacking endogenous Gq/11- and G12/13- signaling.   We defined positive coupling if any member of the subfamily scored LogRAi ≥ -1 and negative coupling if all of the members scored LogRAi < -1 (Figure 3A-B). ROC analysis gives AUC = 0.78 (Figure S4A) when considering high-confidence known coupling data and suggested a threshold of LogRAi ≥ -1.0 for defining true couplings.   The score associated to this interaction has a LogRAi ≥ -1.0.